Left side:
- an Ac-O-9-sialoglycoconjugate [Ac-O-9-sialylglycoconjugate anion]: CHEBI:231692; formula C13H19NO10R, charge -1; SMILES *O[C@]1(C(=O)[O-])C[C@H](O)[C@@H](NC(C)=O)[C@H]([C@H](O)[C@H](O)COC(C)=O)O1
- H2O [water]: CHEBI:15377; formula H2O, charge 0; SMILES O
Right side:
- a sialoglycoconjugate [sialylglycoconjugate anion]: CHEBI:231691; formula C11H17NO9R, charge -1; SMILES *O[C@]1(C(=O)[O-])C[C@H](O)[C@@H](NC(C)=O)[C@H]([C@H](O)[C@H](O)CO)O1
- acetate: CHEBI:30089; formula C2H3O2, charge -1; SMILES CC(=O)[O-]
- H(+) [hydron]: CHEBI:15378; formula H, charge 1; SMILES [H+]
Reaction SMILES (left to right): *O[C@]1(C(=O)[O-])C[C@H](O)[C@@H](NC(C)=O)[C@]([H])([C@H](O)[C@H](O)COC(C)=O)O1.[H]O[H]>>*O[C@]1(C(=O)[O-])C[C@H](O)[C@@H](NC(C)=O)[C@]([H])([C@H](O)[C@H](O)CO)O1.CC(=O)[O-].[H+]
Status: approved, chemically balanced.

Enzymes curated in Swiss-Prot (4 proteins, 4 organisms):
- Rattus norvegicus (Rat): Siae, Sialate O-acetylesterase (P82450; physiological direction left-to-right; experimental; PMID:2808434)
- Homo sapiens (Human): SIAE, Sialate O-acetylesterase (Q9HAT2; physiological direction left-to-right; curator inference; PMID:21803834)
- Mus musculus (Mouse): Siae, Sialate O-acetylesterase (P70665; physiological direction left-to-right; curator inference; PMID:23308225)
- Pongo abelii (Sumatran orangutan) (Pongo pygmaeus abelii): SIAE, Sialate O-acetylesterase (Q5RFU0; physiological direction left-to-right; by similarity)

Literature: PMID:2808434

These participants make up RHEA:80763: an Ac-O-9-sialoglycoconjugate + H2O = a sialoglycoconjugate + acetate + H(+)
